Compound: Chondroitin 4,6-sulfate
KEGG compound C20907
Also called: Chondroitin sulfate E

## Properties
* Formula: (C14H21NO17S2)n

## Reactions
* 3'-Phosphoadenylyl sulfate + Chondroitin 4-sulfate <=> Adenosine 3',5'-bisphosphate + Chondroitin 4,6-sulfate (R10869, EC 2.8.2.33)

## Cross-references
* PubChem: 254741370
